MNXR109371: methylenediurea aminohydrolase

Reaction: methylenediurea + H2O = N-(carboxyaminomethyl)urea + NH4(+)
Mass and charge balanced.
Compounds:
- methylenediurea (MNXM2539; chebi:10790), C3H8N4O2, charge 0, SMILES NC(=O)NCNC(N)=O
- H2O (WATER; mnx:WATER), H2O, charge 0, SMILES [H]O[H]
- N-(carboxyaminomethyl)urea (MNXM2841; chebi:57415), C3H6N3O3, charge -1, SMILES NC(=O)NCNC(=O)[O-]
- NH4(+) (MNXM729302; chebi:28938), H4N, charge 1, SMILES [H][N+]([H])([H])[H]
EC numbers: 3.5.3.21 (Transferred entry: 3.5.1.141)

The same reaction in each source database:
- KEGG R05170 (methylenediurea aminohydrolase): Methylenediurea + H2O <=> N-(Carboxyaminomethyl)urea + Ammonia
- MetaCyc RXN-13199: methylenediurea + H2O = N-(carboxyaminomethyl)urea + ammonium
- Rhea 22240: methylenediurea + H2O = N-(carboxyaminomethyl)urea + NH4(+)
- ModelSEED rxn03506 (Methylenediurea aminohydrolase; R05170; methylenediurea deaminase): H2O + Methylenediurea = NH3 + N-(Carboxyaminomethyl)urea
- ModelSEED rxn23464 (methylenediurea deaminase; Methylenediurea aminohydrolase; RXN-13199.c): H2O + Methylenediurea = NH3 + N-(Carboxyaminomethyl)urea
